# putative selenate reductase FAD-binding subunit
KEGG ortholog K12529
Symbol: ygfM

[Reactions catalysed]
* Selenite + H2O + Ferricytochrome c <=> Selenate + Ferrocytochrome c (R07229)

[Pathways]
* Selenocompound metabolism (map00450)

[Genes in model organisms]
* Escherichia coli K-12 MG1655: ygfM

[Cross-references]
* COG: COG1319

[References]
* Bebien M et al. Involvement of a putative molybdenum enzyme in the reduction of selenate by Escherichia coli. Microbiology 148:3865-72 (2002) PMID:12480890
